BICD1 (bicaudal D homolog 1 (Drosophila))
Signalling relations curated in SPIKE. Organism: Homo sapiens.

Interacts with: GSK3B (Y2H) [PMID 17139249]; NIN (IP) [PMID 17139249]; DCTN1 [PMID 17139249]; DISC1 (Y2H) [PMID 17145710]; AP1G1 [PMID 17139249]